5-amino-2-(2-{[1-(2-amino-3-phenylpropanoyl)pyrrolidin-2-yl]formamido}-3-methylbutanamido)-N-(5-methyl-2-oxohexan-3-yl)pentanamide-[acp] (cpd27194) in ModelSEED biochemistry

formula C44H74N9O13PR2S, charge 0; SMILES *[NH2+][C@@H](COP(=O)([O-])OCC(C)(C)[C@@H](O)C(=O)NCCC(=O)NCCSC(=O)[C@H](CC(C)C)NC(=O)[C@H](CCC[NH3+])NC(=O)[C@@H](NC(=O)C1CCCN1C(=O)[C@H]([NH3+])Cc1ccccc1)C(C)C)C(*)=O

Synonyms: D-phenylalanyl-L-prolyl-L-valyl-L-ornithyl-L-leucyl-[NRPS-pcp]; Gramicidin-Pentapeptidyl-Acps

MetaCyc Gramicidin-Pentapeptidyl-Acps

Formed in:
- 4 ATP + Ornithine + L-Leucine + L-Proline + L-Valine + (3R)-3-amino-4-phenylbutan-2-one-[NRPS-pcp] <=> 4 PPi + 4 AMP + 4 H+ + 5-amino-2-(2-{[1-(2-amino-3-phenylpropanoyl)pyrrolidin-2-yl]formamido}-3-methylbutanamido)-N-(5-methyl-2-oxohexan-3-yl)pentanamide-[acp] (rxn25765)
Consumed in:
- 2 5-amino-2-(2-{[1-(2-amino-3-phenylpropanoyl)pyrrolidin-2-yl]formamido}-3-methylbutanamido)-N-(5-methyl-2-oxohexan-3-yl)pentanamide-[acp] <=> 2 H+ + Gramicidin S + 2 NRPS-PCP-Proteins (rxn25766)
- 2 5-amino-2-(2-{[1-(2-amino-3-phenylpropanoyl)pyrrolidin-2-yl]formamido}-3-methylbutanamido)-N-(5-methyl-2-oxohexan-3-yl)pentanamide-[acp] <=> 2 H+ + Gramicidin S + 2 ACP (rxn42007)